References for The Ziapin2-mediated Photostimulation of Excitation-Contraction Coupling (ZP-ECC) Family (TC 1.D.288)
============================================================

Florindi, C., V. Vurro, P. Moretti, C. Bertarelli, A. Zaza, G. Lanzani, and F. Lodola. (2024). Role of stretch-activated channels in light-generated action potentials mediated by an intramembrane molecular photoswitch. J Transl Med 22: 1068.